Ssr3: innate immunity interactions
Curated in InnateDB. Organism: Mus musculus.

- Eed interacts with Ssr3 (physical association). coimmunoprecipitation, stem cell, embryo, PMID 24457600; affinity chromatography technology, PMID 24457600